Pathway: protein lipoylation via endogenous pathway
Organism: Bacillus cytotoxicus (strain DSM 22905 / CIP 110041 / 391-98 / NVH 391-98)

Class: Protein modification

Sub-pathway: protein N(6)-(lipoyl)lysine from octanoyl-[acyl-carrier-protein]
Member: Lipoyl synthase, gene lipA (Bcer98_3568), UniProt A7GUG3, EC 2.8.1.8
  [[Fe-S] cluster scaffold protein carrying a second [4Fe-4S](2+) cluster] + N(6)-octanoyl-L-lysyl-[protein] + 2 oxidized [2Fe-2S]-[ferredoxin] + 2 S-adenosyl-L-methionine + 4 H(+) = [[Fe-S] cluster scaffold protein] + N(6)-[(R)-dihydrolipoyl]-L-lysyl-[protein] + 4 Fe(3+) + 2 hydrogen sulfide + 2 5'-deoxyadenosine + 2 L-methionine + 2 reduced [2Fe-2S]-[ferredoxin] [RHEA:16585]
  Cofactors: [4Fe-4S] cluster
  Location: Cytoplasm
  Function: Catalyzes the radical-mediated insertion of two sulfur atoms into the C-6 and C-8 positions of the octanoyl moiety bound to the lipoyl domains of lipoate-dependent enzymes, thereby converting the octanoylated domains into lipoylated derivatives.
  Evidence for the pathway: by sequence model
